# Ksr1-PP2A holoenzyme complex (Ppp2r1a, Ppp2r2b, Ppp2ca), PDGF stimulated

Organism: Mus musculus
Source: CORUM
Cell line: NIH3T3 cells
Purification: anti bait coimmunoprecipitation
Reference: PMID 12932319

The authors showed that the protein phosphatase PP2A is a component of the KSR1 scaffolding complex and demonstrated that PP2A activity is required for the stimulus-induced dephosphorylation of S392. The binding of the regulatory B subunit (Ppp2r2b) was dramatically increased by PDGF treatment. The data indicate that the PP2A core enzyme is a constitutive component of the KSR1 complex, whereas the regulatory B subunit interaction is induced by Ras pathway activation.

Subunits (4):
- Ksr1 (kinase suppressor of ras 1): Kinase suppressor of Ras 1
- Ppp2ca (protein phosphatase 2 (formerly 2A), catalytic subunit, alpha isoform): Serine/threonine-protein phosphatase 2A catalytic subunit alpha isoform
- Ppp2r1a (protein phosphatase 2, regulatory subunit A, alpha): Serine/threonine-protein phosphatase 2A 65 kDa regulatory subunit A alpha isoform
- Ppp2r2b (protein phosphatase 2, regulatory subunit B, beta): Serine/threonine-protein phosphatase 2A 55 kDa regulatory subunit B beta isoform

Functions: protein dephosphorylation; MAPK cascade; plasma membrane; regulation of Ras protein signal transduction
